# CtsR regulon

Organism: Streptococcus pneumoniae TIGR4
Source: RegPrecise 3
Regulator type: Transcription factor
Regulation mode: repressor
Size: 7 genes in 5 operons
Method: comparative genomics reconstruction; positions are relative to the first gene's start codon

Regulated operons:
Operon ctsR-clpC
  Site: ATAGTCAAACAAGGTCAAGGTTTA at -44 (score -0.4)
  ctsR (SP_2195): Stress and heat shock response transcriptional regulator CtsR, CtsR family
  clpC (SP_2194): ATP-dependent Clp protease ATP-binding subunit ClpC
Operon clpE
  Site: TAGAATTTGACTATTTTTGACCTT at -62 (score 6.3)
  clpE (SP_0820): ATP-dependent Clp protease, ATP-binding subunit ClpE
Operon clpL
  Site: AAACTCTTGACCTTTTCTGACCAA at -275 (score 6.5)
  clpL (SP_0338): ATP-dependent Clp protease, ATP-binding subunit
Operon groS-groL
  Site: TTTTTCTTGATTATTTCTGACCAA at -102 (score 6.2)
  groS (SP_1907): Heat shock protein 60 family co-chaperone GroES
  groL (SP_1906): Heat shock protein 60 family chaperone GroEL
Operon clpP
  Site: AAAAATTTGACCTTTTTTGACCAA at -89 (score 6.8)
  clpP (SP_0746): ATP-dependent Clp protease proteolytic subunit (EC 3.4.21.92)

Biological process: Heat shock response
Effector: Heat shock
Regulator family: CtsR
Regulator locus tag: SP_2195
Regulog: CtsR - Streptococcaceae
